Text mining of the figure suggests these Homo sapiens genes: NFKB1, WNT7A, WNT7B, WNT10A, WNT5A, WNT3A, WNT9B, IL1B, RPS18, WNT8A, WNT5B, MYC, WNT2, WNT8B, WNT16, WNT10B, JUN, WNT3, WNT6, WNT9A, WNT11, WNT4, WNT1, WNT2B

Caption: Signaling pathway whereby tumor associated macrophages promote Wnt signaling in tumor cells. Peripheral blood monocytes (Mo) were cultured with control medium or with conditioned medium from HCT116 or Hke-3 cells for 48 h. As shown here, soluble factor(s) from HCT116 and Hke-3 cells induced maturation of normal peripheral blood monocytes (Mo), demonstrated by phalloidin/DAPI staining, coupled to the release of IL-1β. IL-1β, through activation of NF-κB, induced phosphorylation of PDK1 and AKT, which inactivates GSK3β, leading to enhanced β-catenin/TCF4 transcriptional activity, and increased expression of Wnt target genes in tumor cells, including c-myc and c-jun
Paper: The NF-κB/AKT-dependent Induction of Wnt Signaling in Colon Cancer Cells by Macrophages and IL-1β. Pawan Kaler, et al. Cancer Microenviron. 2009 Dec;2(1):69-80. PMC2787930, F8
Pathway figure: Signaling pathway whereby tumor associated macrophages promote Wnt signaling in tumor cells
